TRNA modification in Salmonella dublin (strain CT_02021853)

Class: tRNA modification

Member: tRNA-cytidine(32) 2-sulfurtransferase, gene ttcA (SeD_A1681), UniProt B5FUP1, EC 2.8.1.-
  cytidine(32) in tRNA + S-sulfanyl-L-cysteinyl-[cysteine desulfurase] + AH2 + ATP => 2-thiocytidine(32) in tRNA + L-cysteinyl-[cysteine desulfurase] + A + AMP + diphosphate + H(+) [RHEA:57048]
  Cofactors: Mg(2+), [4Fe-4S] cluster
  Location: Cytoplasm
  Evidence for the pathway: by sequence model
